Organism: Homo sapiens
Source: CORUM
Purification: coimmunoprecipitation
Reference: PMID 14660601

Subunits (5):
- GPAA1 (glycosylphosphatidylinositol anchor attachment 1): Glycosylphosphatidylinositol anchor attachment 1 protein
- PIGK (phosphatidylinositol glycan anchor biosynthesis class K): GPI-anchor transamidase
- PIGS (phosphatidylinositol glycan anchor biosynthesis class S): GPI transamidase component PIG-S
- PIGT (phosphatidylinositol glycan anchor biosynthesis class T): GPI transamidase component PIG-T
- PIGU (phosphatidylinositol glycan anchor biosynthesis class U): Phosphatidylinositol glycan anchor biosynthesis class U protein

Complex: GAA1-GPI8-PIGT-PIG-PIGS complex
Functions: plasma membrane; phospholipid metabolic process; phospholipid biosynthetic process; phospholipid catabolic process
